a 4a-hydroxytetrahydropteridine (cpd43917) in ModelSEED biochemistry

formula C9H14N5O4R, charge 0; SMILES *CC(O)C(O)[C@H]1CN=C2N=C(N)NC(=O)[C@]2(O)N1

MetaCyc 4a-Hydroxytetrahydroopteridines

Formed in:
- O2 + L-Tryptophan + Tetrahydropteridine <=> 5-HTP + a 4a-hydroxytetrahydropteridine (rxn57259)
- O2 + L-Tyrosine + Tetrahydropteridine <=> L-Dopa + a 4a-hydroxytetrahydropteridine (rxn57589)
- O2 + (S)-Mandelate + Tetrahydropteridine <=> (S)-4-Hydroxymandelate + a 4a-hydroxytetrahydropteridine (rxn57648)
- O2 + Tetrahydropteridine + 1-Alkyl-sn-glycerol <=> 1-Hydroxyalkyl-sn-glycerol + a 4a-hydroxytetrahydropteridine (rxn59399)
- O2 + L-Phenylalanine + Tetrahydropteridine <=> 3-Hydroxy-L-phenylalanine + a 4a-hydroxytetrahydropteridine (rxn60275)
- O2 + L-Phenylalanine + Tetrahydropteridine <=> L-Tyrosine + a 4a-hydroxytetrahydropteridine (rxn60661)
Consumed in:
- a 4a-hydroxytetrahydropteridine <=> H2O + Dihydropteridine (rxn57659)